Methyl methanesulfonate (cpd20439) in ModelSEED biochemistry

formula C2H6O3S, charge 0, mass 110.0; SMILES COS(C)(=O)=O; InChIKey MBABOKRGFJTBAE-UHFFFAOYSA-N

Synonyms: MMS; methylmesylate; methylmethanesulfonate; methylmethansulfonat; methylmethansulphonate

KEGG C19181; MetaCyc CPD-7038

Formed in:
- Methyl methanesulfonate [inside] <=> Methyl methanesulfonate [outside] (rxn39153)